Heme A biosynthesis in Rickettsia massiliae (strain Mtu5)

Class: Porphyrin-containing compound metabolism

Sub-pathway: heme A from heme O
Step 1 of 1: Heme A synthase, gene ctaA (RMA_0350), UniProt A8F119, EC 1.17.99.9
  Fe(II)-heme o + 2 A + H2O => Fe(II)-heme a + 2 AH2 [RHEA:63388]
  Cofactors: heme b
  Location: Cell membrane; Multi-pass membrane protein
  Evidence for the pathway: by sequence model
